(S)-2-amino-6-oxohexanoyl-[protein] (cpd42285) in ModelSEED biochemistry

Formed in:
- H2O + O2 + L-lysyl-[protein] <=> NH3 + H2O2 + (S)-2-amino-6-oxohexanoyl-[protein] (rxn49631)
- H2O + O2 + N(6)-acetyl-L-lysyl-[protein] <=> H2O2 + Acetamide + (S)-2-amino-6-oxohexanoyl-[protein] (rxn53190)
- CO2 + 8-Amino-7-oxononanoate + L-lysyl-[protein] <=> 2 H+ + (7R,8S)-8-amino-7-(carboxyamino)nonanoate + (S)-2-amino-6-oxohexanoyl-[protein] (rxn55510)
- H2O + NADP + CO2 + N(6)-[(2S,3R)-2-amino-8-carboxyoctan-3-yl]-L-lysyl-[protein] <=> NADPH + 3 H+ + (7R,8S)-8-amino-7-(carboxyamino)nonanoate + (S)-2-amino-6-oxohexanoyl-[protein] (rxn55512)
- H2O + NAD + CO2 + N(6)-[(2S,3R)-2-amino-8-carboxyoctan-3-yl]-L-lysyl-[protein] <=> NADH + 3 H+ + (7R,8S)-8-amino-7-(carboxyamino)nonanoate + (S)-2-amino-6-oxohexanoyl-[protein] (rxn55514)